An enzyme

Reaction:
- UDP-glucose + lipopolysaccharide = UDP + D-glucosyl-lipopolysaccharide

Reactions in KEGG:
- UDP-glucose + Lipopolysaccharide <=> UDP + D-Glucosyllipopolysaccharide (R01994)

Substrates:
- UDP-glucose; lipopolysaccharide

Products:
- UDP; D-glucosyl-lipopolysaccharide

The enzyme described above: lipopolysaccharide glucosyltransferase I
EC 2.4.1.58
Class: Transferases > Glycosyltransferases > Hexosyltransferases
Systematic name: UDP-glucose:lipopolysaccharide glucosyltransferase
Also called: UDP-glucose:lipopolysaccharide glucosyltransferase I; lipopolysaccharide glucosyltransferase; uridine diphosphate glucose:lipopolysaccharide glucosyltransferase I; uridine diphosphoglucose-lipopolysaccharide glucosyltransferase

Comment:
- Transfers glucosyl residues to the backbone portion of lipopolysaccharide [cf. EC 2.4.1.44 (lipopolysaccharide 3-alpha-galactosyltransferase, EC 2.4.1.56 (lipopolysaccharide N-acetylglucosaminyltransferase) and EC 2.4.1.73 (lipopolysaccharide glucosyltransferase II)].

Orthologs:
- UDP-glucose:(galactosyl)LPS alpha-1,2-glucosyltransferase (waaJ, rfaJ, K03279)

History:
- EC 2.4.1.58 created 1972

References:
- Muller E et al. Studies of phospholipid-requiring bacterial enzymes. 3. Purification and properties of uridine diphosphate glucose:lipopolysaccharide glucosyltransferase I. J Biol Chem 247:2614-22 (1972) PMID:4553445
- ROTHFIELD L et al. BIOSYNTHESIS OF BACTERIAL LIPOPOLYSACCHARIDE. II. INCORPORATION OF GLUCOSE AND GALACTOSE CATALYZED BY PARTICULATE AND SOLUBLE ENZYMES IN SALMONELLA. J Biol Chem 239:2788-95 (1964) PMID:14217875
